A KEGG ortholog group

Functional classification:
KEGG Orthology (KO) > Not Included in Pathway or Brite > Unclassified: genetic information processing > Viral proteins

This ortholog is Steigviridae/Suoliviridae L,D-carboxypeptidase/transpeptidase.
KEGG ortholog K26842
